KLRC4-KLRK1 (Homo sapiens): relations recorded in Comparative Toxicogenomics Database

KLRC4-KLRK1 is affected by S-(1,2-dichlorovinyl)-L-cysteine [PMID 35811015]; bisphenol A [PMID 36232920]; lipopolysaccharide [PMID 35811015].